# Trace amounts
Organism: Homo sapiens
Source: UniProt tissue, tissue

Members (5):
1. ALPG, CCR3, FUT5, OGT, TAAR1